Caption: Schematic of phenylpropanoid pathway leading to synthesis of different polyphenols i.e., phenolic acids, flavonoids, stilbenes and lignans by the action of various enzymes.
Paper: The Multifunctional Roles of Polyphenols in Plant-Herbivore Interactions. Sukhman Singh, et al. Int J Mol Sci. 2021 Feb;22(3):1442. PMC7867105, F2
Pathway figure: Phenylpropanoid pathway leading to synthesis of different polyphenols i.e., phenolic acids, flavonoids, stilbenes and lignans by the action of various enzymes
